Visual representation of the effects MDS and MDS + luspatercept have on the TBG-Beta-SMAD pathway as it related to erythroid maturation
The development of intrapulmonary shunting caused by luspatercept in low grade myelodysplastic syndrome: a case report. Austin Frisch, et al. AME Case Rep. 2026;10(NA). PMC12885815, F2

A visual representation of the effects MDS and MDS + luspatercept have on the TBG-β-SMAD pathway as it related to erythroid maturation. Created in: https://BioRender.com. MDS, myelodysplastic syndrome; TGF-β, transforming growth factor-β

Possible Homo sapiens genes, matched automatically to the figure's text: GNB1, PAFAH1B1, YWHAE, SF3B1, TET2, ASXL1, SMAD1, SMAD4, SMAD5, SMAD6, SMAD7, SMAD9, SMAD2, SMAD3, TGFB1, TGFB2, TGFB3
